Pathway figure: MMP-9 signaling in the left ventricle following myocardial infarction
Paper: MMP-9 signaling in the left ventricle following myocardial infarction. Rugmani Padmanabhan Iyer, et al. Am J Physiol Heart Circ Physiol. 2016 Jul 1;311(1):H190-H198. PMC4967202, F2
Text mining of the figure suggests these Homo sapiens genes: IL16, CCR2, SP1, CD36, IL1B, PLG

Caption: MMP-9 signaling begins at the extracellular-cell membrane interface, where cytokines, chemokines, growth factors, or ECM proteins engage cell surface receptors to transmit signaling cascades that culminate in MMP-9 release, activation, and proteolysis of substrates. The green arrows depict the signaling pathway, and the orange arrows depict modifiers of the pathway.
